Viral pathogenesis and antiviral therapeutic mechanisms via the RP-MDM2-P53 pathway
The Influence of Extra-Ribosomal Functions of Eukaryotic Ribosomal Proteins on Viral Infection. Zhongwei Zhao, et al. Biomolecules. 2024 Dec;14(12). PMC11674327, F3

Viral pathogenesis and antiviral therapeutic mechanisms via the RP-MDM2-P53 pathway. (i). ZIKV-C induces the interaction between uL5/RPL11 and MDM2 to stabilize p53 that sequentially promotes apoptosis in neuronal cells. (ii). HBx protein disturbs uL5/RPL11-MDM2 interaction to reduce p53 stability. (iii). SNORA18L5 keeps uL18/RPL5 and uL5/RPL11 in the nucleolus, which keeps them from binding to MDM2, increasing MDM2-mediated ubiquitination and degradation of p53. Both (ii,iii) are related to HBV-induced HCC. (iv). HCMV infection raises the level of uS11/RPS14 and its interaction with MDM2. Emetine facilitates extra-ribosomal uS11/RPS14 nuclear importing, thereby reinforcing uS11/RPS14-MDM2 interaction and simultaneously reducing MDM2-p53 binding during HCMV infection. This upregulates the p53 level to greatly reduce HCMV replication. (Produced using Figdraw 2.0)
